# Influenza A virus matrix protein 2
KEGG ortholog K19394
Symbol: M2

## Pathways
  Viral genome structure (map03230)
  Virion - Influenza virus (map03261)
  Influenza A (map05164)

## Networks
  Influenza A virus (IAV) (nt06170)
  IAV M2 to cell cycle G1/S (N00741)

## Functional classification
  KEGG Orthology (KO) > Brite Hierarchies > Viral protein families > Viral proteins
  Viral proteins > -ssRNA viruses > Influenza virus

## Cross-references
  TC: 1.A.19.1

## References
  Zharikova D et al. Influenza type A virus escape mutants emerge in vivo in the presence of antibodies to the ectodomain of matrix protein 2. J Virol 79:6644-54 (2005) doi:10.1128/JVI.79.11.6644-6654.2005
